1-Butyl-3-(1-naphthoyl)indole
KEGG compound C22764
Also called: JWH-073; 1-Naphthalenyl(1-butyl-1H-indol-3-yl)methanone

Properties
Formula: C23H21NO
Exact mass: 327.1623
Mol weight: 327.42

Classification
Narcotics and psychotropics in Japan [br08308.html] > Narcotics by Cabinet Order Article 1 (163 substances)

Cross-references
CAS: 208987-48-8
PubChem: 497620119
